MNXR124016: p-aminobenzoyl glutamate: proton symport

Reaction: PMF [side 1] + N-(4-aminobenzoyl)-L-glutamate [side 1] = PMF [side 2] + N-(4-aminobenzoyl)-L-glutamate [side 2]
Mass and charge balanced. Transport between compartments.
Compounds:
- PMF (MNXM01; mnx:PMF), H, charge 1, SMILES [H+]
- N-(4-aminobenzoyl)-L-glutamate (MNXM7553; chebi:60903), C12H12N2O5, charge -2, SMILES NC1=CC=C(C(=O)N[C@@H](CCC(=O)[O-])C(=O)[O-])C=C1

The same reaction in each source database:
- MetaCyc TRANS-RXN0-452 (p-aminobenzoyl glutamate: proton symport): N-(4-aminobenzoyl)-L-glutamate [outside] + H+ [outside] <=> N-(4-aminobenzoyl)-L-glutamate [inside] + H+ [inside]
- Rhea 28711: N-(4-aminobenzoyl)-L-glutamate(in) + H(+)(in) = N-(4-aminobenzoyl)-L-glutamate(out) + H(+)(out)
- ModelSEED rxn29184 (Transport of p-aminobenzoyl glutamate; TRANS-RXN0-452.cp; p-aminobenzoyl glutamate: proton symport): H+ [outside] + 4-aminobenzoyl-glutamate [outside] = H+ [inside] + 4-aminobenzoyl-glutamate [inside]
